Organism: Homo sapiens

Regulation collected from pathway and interaction resources:
- RIPK3 (Receptor-interacting serine/threonine-protein kinase 3) activates [this gene product] [PhosphoSite, SIGNOR; PMID 29358703]
- Signalling regulators without a cited paper, each acts on [this gene product]: BCKDK [PhosphoPoint]
- Transcription factors without a cited paper, each induces transcription of [this gene product]: ETS1 [PAZAR, TFactS, DoRothEA confidence D]; GABPA [TFactS]
- hsa-miR-653-5p targets the mRNA of [this gene product] [miRTarBase; PMID 37334893]
- Phosphorylation at Thr135 by RIPK3 [PhosphoSite, SIGNOR; PMID 29358703]
- Binding partners, no direction known: CTSD [Cui2007, Wang]; DBT [Cui2007, HINT, Wang; PMID 21543315, 33961781]; [this gene product] [HINT, HPRD; PMID 15946682, 16263718, 16442803, 21543315, 29908278, 31334547, 37446004, 15576032]; GAPDH [Cui2007, Wang]; OGDH [HINT, HPRD; PMID 33961781, 9727038]; PDHX [DIP, HINT, HPRD, HuRI, IntAct, Lit-BM-17, SPIKE; PMID 16442803, 16263718, 33961781, 32296183, 26186194, 17145710]; YAP1 [KEGG]

Intercellular roles and location: intracellular

Target: DLD
Identifier: P09622
Protein name: Dihydrolipoyl dehydrogenase, mitochondrial